# LexA regulon

Organism: Azorhizobium caulinodans ORS 571
Source: RegPrecise 3
Regulator type: Transcription factor
Regulation mode: repressor
Size: 11 genes in 9 operons
Method: comparative genomics reconstruction; positions are relative to the first gene's start codon

Regulated operons:
- imuA-imuB-dnaE2. Site: GAACAAAACGGGAAC at -20 (score 0.5). Genes: imuA (AZC_3906): Predicted RecA/RadA recombinase; imuB (AZC_3905): DNA polymerase-like protein PA0670; dnaE2 (AZC_3904): DNA polymerase III alpha subunit (EC 2.7.7.7).
- lexA. Sites: GAACAAACAAGAAAC at -106 (score 0.1); GTTCCTGATTTGTTT at -80 (score 5.3). Genes: lexA (AZC_2201): SOS-response repressor and protease LexA (EC 3.4.21.88).
- uvrA. Site: GTTCTATTTATGTTC at -21 (score 5). Genes: uvrA (AZC_2887): Excinuclease ABC subunit A.
- PF04055. Site: GTTCTTGTTTCGTTC at 2 (score 5.4). Genes: PF04055 (AZC_0428): Radical SAM domain protein.
- recA. Sites: GAACATATTGCGAAC at -79 (score 1.6); GAACAAATGAGGTAC at -61 (score 1.1). Genes: recA (AZC_2855): Recombinase A.
- uvrB. Site: GGTCCCCTTTTGTTC at -61 (score 4.6). Genes: uvrB (AZC_3127): Excinuclease ABC subunit B.
- ssb. Sites: GAACGTAACAGGAAC at -265 (score 1.1); GAACATAAATAGAAC at -187 (score 1.4). Genes: ssb (AZC_2886): Single-stranded DNA-binding protein.
- yifB. Site: GTTCGCAATCTGTTC at -80 (score 4.3). Genes: yifB (AZC_4342): Conserved hypothetical protein.
- rmuC. Site: GTTCGCTGTTTGTTC at -44 (score 4.9). Genes: rmuC (AZC_0799): DNA recombination protein RmuC.

Biological process: SOS response
Effector: DNA damage
Regulator family: LexA
Regulator locus tag: AZC_2201
Regulog: LexA - Rhizobiales
